Phosphatidylethanolamine biosynthesis in Burkholderia mallei (strain ATCC 23344)

Class: Phospholipid metabolism

Sub-pathway: phosphatidylethanolamine from CDP-diacylglycerol
Step 2 of 2: Phosphatidylserine decarboxylase proenzyme, gene psd (BMA1845), UniProt Q62IM1, EC 4.1.1.65
  a 1,2-diacyl-sn-glycero-3-phospho-L-serine + H(+) = a 1,2-diacyl-sn-glycero-3-phosphoethanolamine + CO2 [RHEA:20828]
  Cofactors: pyruvate
  Location: Cell membrane; Peripheral membrane protein
  Evidence for the pathway: by sequence model
